Organism: Homo sapiens

Regulation collected from pathway and interaction resources:
EGFR (Epidermal growth factor receptor) activates [this gene product] [BioGRID, DOMINO, HINT, HPRD, Lit-BM-17, PhosphoPoint, PhosphoSite, SIGNOR, SPIKE, SignaLink3, Wang, iPTMnet; PMID 8662772, 16273093, 22973453, 8610109, 9507002, 11791173, 24212772, 23331499, 8760305]
NTRK2 (BDNF/NT-3 growth factors receptor) activates [this gene product] [BioGRID, HPRD, Lit-BM-17, PhosphoPoint, PhosphoSite, SIGNOR, SignaLink3, Wang, iPTMnet; PMID 19166614, 9507002, 12074588, 16126371, 11791173, 23331499]
ERBB2 (Receptor tyrosine-protein kinase erbB-2) activates [this gene product] [DOMINO, HINT, PhosphoPoint, SIGNOR, SPIKE, Wang; PMID 16273093, 22973453, 16729043]
ALK (ALK tyrosine kinase receptor) activates [this gene product] [BioGRID, HPRD, PhosphoPoint, SIGNOR, SignaLink3; PMID 12185581, 23331499]
ERBB3 (Receptor tyrosine-protein kinase erbB-3) acts on [this gene product] [DOMINO, HINT, PhosphoPoint, SPIKE, Wang; PMID 16273093, 22973453]
ERBB4 (Receptor tyrosine-protein kinase erbB-4) activates [this gene product] [SIGNOR, Wang; PMID 16729043, 16829981]
NTRK1 (High affinity nerve growth factor receptor) activates [this gene product] [HPRD, PhosphoPoint, PhosphoSite, SIGNOR, Wang, iPTMnet; PMID 9507002, 11791173]
AXL (Tyrosine-protein kinase receptor UFO) acts on [this gene product] [HPRD, PhosphoPoint; PMID 8610109]
FLT4 (Vascular endothelial growth factor receptor 3) activates [this gene product] [HPRD, PhosphoPoint, Wang; PMID 9345034]
RET (Proto-oncogene tyrosine-protein kinase receptor Ret) acts on [this gene product] [HPRD, PhosphoPoint, Wang; PMID 12242309]
SRC (Proto-oncogene tyrosine-protein kinase Src) activates [this gene product] [PhosphoSite, SIGNOR, iPTMnet; PMID 11791173]
Signalling regulators without a cited paper, each activates [this gene product]: ABL1, B2M, BDNF, BLNK, CD247, CD3D, CD3E, CD3G, CD4, CD8A, CD8B, CSK, DLG4, EPOR, FCER1A, FCER1G, FGR, FLT1, FYN, HCK, HLA-A, HLA-DRA, HLA-DRB1, JAK2, KDR, KIT, KITLG, LYN, MS4A2, NGF, NGFR, NTF3, NTF4, NTRK3, PDGFA, PDGFB, PDGFC, PDGFD, PDGFRA, PTK2, RPS6KB1, SYK, TGFB1, TGFB2, TGFB3, TGFBR1, TGFBR2, VEGFA [Wang]
Signalling regulators without a cited paper, each inhibits [this gene product]: PTPN11, RHOA [Wang]
AR (Androgen receptor) regulates transcription of [this gene product] [HTRIdb; PMID 20610535]
E2F4 (Transcription factor E2F4) regulates transcription of [this gene product] [HTRIdb; PMID 17531812]
Phosphorylation at Tyr218 by EGFR [PhosphoSite, SIGNOR; PMID 11791173]; NTRK1 [PhosphoSite, SIGNOR; PMID 11791173]; SRC [PhosphoSite, SIGNOR; PMID 11791173]; NTRK2 [PhosphoSite, SIGNOR; PMID 11791173]
Phosphorylation at Tyr219 by EGFR [PhosphoSite, SIGNOR; PMID 11791173]; NTRK1 [PhosphoSite, SIGNOR; PMID 11791173]; SRC [PhosphoSite, SIGNOR; PMID 11791173]; NTRK2 [PhosphoSite, SIGNOR; PMID 11791173]
Phosphorylation at Tyr256 by EGFR [PhosphoSite]; NTRK1 [PhosphoSite]; SRC [PhosphoSite]; NTRK2 [PhosphoSite]
Phosphorylation at Tyr257 by EGFR [PhosphoSite]; NTRK1 [PhosphoSite]; SRC [PhosphoSite]; NTRK2 [PhosphoSite]
Phosphorylation at Tyr283 by EGFR [PhosphoSite, SIGNOR; PMID 11791173]; NTRK1 [PhosphoSite, SIGNOR; PMID 11791173]; SRC [PhosphoSite, SIGNOR; PMID 11791173]; NTRK2 [PhosphoSite, SIGNOR; PMID 11791173]
Phosphorylation at Tyr301 by EGFR [PhosphoSite, SIGNOR; PMID 11791173]; NTRK1 [PhosphoSite, SIGNOR; PMID 11791173]; SRC [PhosphoSite, SIGNOR; PMID 11791173]; NTRK2 [PhosphoSite, SIGNOR; PMID 11791173]
Phosphorylation at Tyr341 by EGFR [PhosphoSite]; NTRK1 [PhosphoSite]; SRC [PhosphoSite]; NTRK2 [PhosphoSite]
Phosphorylation at Tyr342 by EGFR [PhosphoSite]; NTRK1 [PhosphoSite]; SRC [PhosphoSite]; NTRK2 [PhosphoSite]
Phosphorylation at Tyr379 by EGFR [PhosphoSite]; NTRK1 [PhosphoSite]; SRC [PhosphoSite]; NTRK2 [PhosphoSite]
Phosphorylation at Tyr380 by EGFR [PhosphoSite]; NTRK1 [PhosphoSite]; SRC [PhosphoSite]; NTRK2 [PhosphoSite]
Phosphorylation at Tyr406 by EGFR [PhosphoSite]; NTRK1 [PhosphoSite]; SRC [PhosphoSite]; NTRK2 [PhosphoSite]
Phosphorylation at Tyr424 by EGFR [PhosphoSite]; NTRK1 [PhosphoSite]; SRC [PhosphoSite]; NTRK2 [PhosphoSite]
Binding partners, no direction known: APP [HINT, HPRD, IntAct; PMID 11877420, 32814053]; KRT31 [HuRI, IntAct; PMID 25416956, 32296183]; KRT40 [HuRI, IntAct; PMID 25416956, 32296183]

Intercellular roles and location: intracellular
NetPath pathways: Brain-derived neurotrophic factor (BDNF)
SignaLink pathways: Receptor tyrosine kinase

Target: SHC3
Identifier: Q92529
Protein name: SHC-transforming protein 3